Organism: Homo sapiens

Regulation collected from pathway and interaction resources:
KRTAP4-12 (Keratin-associated protein 4-12) acts on [this gene product] [Cellinker, Fantom5, HPRD, HuRI, IntAct, Ramilowski2015, SPIKE, iTALK; PMID 16189514, 25416956, 32296183, 16713569]
EFEMP2 (EGF-containing fibulin-like extracellular matrix protein 2) acts on [this gene product] [Cellinker, EMBRACE, Fantom5, HPRD, Ramilowski2015, SPIKE, iTALK; PMID 16189514, 16713569]
CRISP2 (Cysteine-rich secretory protein 2) acts on [this gene product] [CellTalkDB; PMID 30759213]
SOX5 (Transcription factor SOX-5) induces transcription of [this gene product] [ExTRI, NTNU.Curated; PMID 25101494]
SOX9 (Transcription factor SOX-9) induces transcription of [this gene product] [ExTRI, NTNU.Curated; PMID 25101494]
5994 acts on [this gene product] [Guide2Pharma; PMID 21412338, 21412339]
5280360 acts on [this gene product] [Guide2Pharma; PMID 21412339]
5280723 acts on [this gene product] [Guide2Pharma; PMID 21412339]
5280939 acts on [this gene product] [Guide2Pharma; PMID 21412339]
Binding partners, no direction known: ADAMTSL4 [HPRD, HuRI, SPIKE; PMID 16189514]; AGR2 [HuRI, IntAct; PMID 25416956, 32296183]; APOA2 [HuRI, InnateDB, IntAct; PMID 25416956, 29892012, 32296183]; BEGAIN [HPRD, SPIKE; PMID 16189514]; CACNA1I [IntAct, Lit-BM-17; PMID 16740636]; CHIC2 [HPRD, HuRI, IntAct, SPIKE; PMID 16189514, 32296183]; EMD [HINT, HuRI, IntAct; PMID 25910212, 25416956, 32296183]; KHDRBS2 [HuRI, IntAct; PMID 25416956, 32296183]; KRTAP10-11 [HuRI, IntAct; PMID 25416956, 32296183]; KRTAP10-8 [HuRI, IntAct; PMID 25416956, 32296183]; KRTAP10-9 [HuRI, IntAct; PMID 25416956, 32296183]; KRTAP4-11 [HuRI, IntAct; PMID 25416956, 32296183]; KRTAP5-6 [HuRI, IntAct; PMID 25416956, 32296183]; KRTAP5-9 [HuRI, IntAct; PMID 25416956, 32296183]; KRTAP9-2 [HuRI, IntAct; PMID 25416956, 32296183]; MDFI [HPRD, HuRI, IntAct, SPIKE; PMID 16189514, 32296183, 16713569]; NOTCH2NLA [HuRI, IntAct; PMID 25416956, 31515488]; PLSCR3 [HuRI, IntAct; PMID 25416956, 32296183]; RFX6 [HuRI, IntAct; PMID 25416956, 32296183]; RGS20 [HuRI, IntAct; PMID 21516116, 25416956]; TRIP6 [HPRD, HuRI, IntAct, SPIKE; PMID 16189514, 25416956, 32296183, 16713569]

Intercellular roles and location: adhesion, cell surface ligand, ion channel, matrix adhesion, peripheral, plasma membrane, transmembrane, transporter

Target: CATSPER1
Identifier: Q8NEC5
Protein name: Cation channel sperm-associated protein 1